PLK1 regulates hepatic stellate cell activation and liver fibrosis through Wnt/B‐catenin signalling pathway
PLK1 regulates hepatic stellate cell activation and liver fibrosis through Wnt/β‐catenin signalling pathway. Yu Chen, et al. J Cell Mol Med. 2020 Jul;24(13):7405-7416. PMC7339205, F7

PLK1 regulates hepatic stellate cell activation and liver fibrosis through Wnt/β‐catenin signalling pathway

Automatic matches of the figure's words to Homo sapiens gene names (unchecked): PLK1, APC, BAX, CTNNB1
